OptFlux repository model iCyp752: Fatty acid biosynthesis
Organism: an organism that the file does not name
38 reactions and 22 genes.
The model file names no subsystems; reactions are grouped by the subsystem or pathway that their identifiers have in BiGG, VMH, KEGG or MetaCyc, so a group may be only a fragment of its pathway.

1. Acetyl-CoA:carbon-dioxide ligase (ADP-forming) (rxn00533), EC 6.4.1.2
   ATP + Acetyl-CoA + H2CO3 → H+ + ADP + Phosphate + Malonyl-CoA  (cytosol)
   Genes: PCC8801_0910 and PCC8801_0548 and PCC8801_1426 and PCC8801_0202

2. malonyl-ACP:[acyl-carrier-protein] transferase (rxn05465), EC 2.3.1.39
   Malonyl-CoA + ACP → CoA + Malonyl-acyl-carrierprotein-  (cytosol)
   Genes: PCC8801_1804

3. Octanoyl-[acyl-carrier protein]:malonyl-[acyl-carrier-protein] (rxn05343), EC 2.3.1.41
   H+ + Octanoyl-ACP + Malonyl-acyl-carrierprotein- → CO2 + 3-oxodecanoyl-acp + ACP  (cytosol)
   Genes: PCC8801_3248 or PCC8801_3248

4. (3R)-3-Hydroxydecanoyl-[acyl-carrier-protein]:NADP+ oxidoreductase (rxn05338), EC 1.1.1.100
   H+ + NADPH + 3-oxodecanoyl-acp → NADP + (R)-3-Hydroxydecanoyl-[acyl-carrier protein]  (cytosol)
   Genes: PCC8801_4265

5. (3R)-3-Hydroxybutanoyl-[acyl-carrier-protein] hydro-lyase (rxn05333), EC 4.2.1.58
   (R)-3-Hydroxydecanoyl-[acyl-carrier protein] → H2O + (2E)-Decenoyl-[acp]  (cytosol)
   Genes: PCC8801_1948

6. Decanoyl-[acyl-carrier protein]:malonyl-CoA (rxn05327), EC 1.3.1.10
   NADH + H+ + (2E)-Decenoyl-[acp] → NAD + Decanoyl-ACP  (cytosol)
   Genes: PCC8801_2057

7. Decanoyl-[acyl-carrier protein]:malonyl-[acyl-carrier-protein] (rxn05348), EC 2.3.1.41
   H+ + Decanoyl-ACP + Malonyl-acyl-carrierprotein- → CO2 + 3-oxododecanoyl-acp + ACP  (cytosol)
   Genes: PCC8801_3248 or PCC8801_3248

8. (3R)-3-Hydroxydodecanoyl-[acyl-carrier-protein]:NADP+ oxidoreductase (rxn05340), EC 1.1.1.100
   H+ + NADPH + 3-oxododecanoyl-acp → NADP + D-3-Hydroxydodecanoyl-[acp]  (cytosol)
   Genes: PCC8801_4265

9. (3R)-3-Hydroxybutanoyl-[acyl-carrier-protein] hydro-lyase (rxn05331), EC 4.2.1.58
   D-3-Hydroxydodecanoyl-[acp] → H2O + (2E)-Dodecenoyl-[acp]  (cytosol)
   Genes: PCC8801_1948

10. Dodecanoyl-[acyl-carrier protein]:malonyl-CoA (rxn05324), EC 1.3.1.10
   NADH + H+ + (2E)-Dodecenoyl-[acp] → NAD + Dodecanoyl-ACP  (cytosol)
   Genes: PCC8801_2057

11. dodecanoyl-[acyl-carrier-protein]:malonyl-[acyl-carrier-protein] (rxn05345), EC 2.3.1.41
   H+ + Dodecanoyl-ACP + Malonyl-acyl-carrierprotein- → CO2 + 3-oxotetradecanoyl-acp + ACP  (cytosol)
   Genes: PCC8801_3248 or PCC8801_3248

12. (3R)-3-Hydroxytetradecanoyl-[acyl-carrier-protein]:NADP+ (rxn05342), EC 1.1.1.100
   H+ + NADPH + 3-oxotetradecanoyl-acp → NADP + HMA  (cytosol)
   Genes: PCC8801_4265

13. (3R)-3-Hydroxypalmitoyl-[acyl-carrier-protein] hydro-lyase (rxn05335), EC 4.2.1.61
   HMA → H2O + (2E)-Tetradecenoyl-[acp]  (cytosol)
   Genes: PCC8801_1948

14. Tetradecanoyl-[acyl-carrier protein]:malonyl-CoA (rxn05323), EC 1.3.1.9
   NADH + H+ + (2E)-Tetradecenoyl-[acp] → NAD + Myristoyl-ACP  (cytosol)
   Genes: PCC8801_2057

15. Tetradecanoyl-[acyl-carrier protein]:malonyl-[acyl-carrier-protein] (rxn05344), EC 2.3.1.41
   H+ + Myristoyl-ACP + Malonyl-acyl-carrierprotein- → CO2 + 3-oxohexadecanoyl-acp + ACP  (cytosol)
   Genes: PCC8801_3248 or PCC8801_3248

16. (3R)-3-Hydroxypalmitoyl-[acyl-carrier-protein]:NADP+ oxidoreductase (rxn05336), EC 1.1.1.100
   H+ + NADPH + 3-oxohexadecanoyl-acp → NADP + R-3-hydroxypalmitoyl-acyl-carrierprotein-  (cytosol)
   Genes: PCC8801_4265

17. (3R)-3-Hydroxypalmitoyl-[acyl-carrier-protein] hydro-lyase (rxn05332), EC 4.2.1.58
   R-3-hydroxypalmitoyl-acyl-carrierprotein- → H2O + (2E)-Hexadecenoyl-[acp]  (cytosol)
   Genes: PCC8801_1948

18. Hexadecanoyl-[acyl-carrier protein]:malonyl-CoA (rxn05328), EC 1.3.1.10
   NADH + H+ + (2E)-Hexadecenoyl-[acp] → NAD + hexadecanoyl-acp  (cytosol)
   Genes: PCC8801_2057

19. 3oxoacyl-acp synthase (c18:0) (rxn07576), EC 2.3.1.41
   hexadecanoyl-acp + Malonyl-acyl-carrierprotein- → CO2 + ACP + 3-Oxostearoyl-[acp]  (cytosol)
   Genes: PCC8801_3248

20. acetyl-CoA:[acyl-carrier-protein] S-acetyltransferase (rxn05349), EC 2.3.1.38
   Acetyl-CoA + ACP → CoA + Acetyl-ACP  (cytosol)
   Genes: PCC8801_1805

21. Acyl-[acyl-carrier-protein]:malonyl-[acyl-carrier-protein] (rxn05347), EC 2.3.1.41
   H+ + Malonyl-acyl-carrierprotein- + Acetyl-ACP → CO2 + Acetoacetyl-ACP + ACP  (cytosol)
   Genes: PCC8801_3248

22. (3R)-3-Hydroxybutanoyl-[acyl-carrier protein]:NADP+ oxidoreductase (rxn05339), EC 1.1.1.100
   H+ + NADPH + Acetoacetyl-ACP → NADP + (R)-3-Hydroxybutanoyl-[acyl-carrier protein]  (cytosol)
   Genes: PCC8801_4265

23. (3R)-3-Hydroxybutanoyl-[acyl-carrier-protein] hydro-lyase (rxn05329), EC 4.2.1.58
   (R)-3-Hydroxybutanoyl-[acyl-carrier protein] → H2O + But-2-enoyl-[acyl-carrier protein]  (cytosol)
   Genes: PCC8801_1948

24. Butyryl-[acyl-carrier protein]:malonyl-CoA (rxn05353), EC 1.3.1.10
   H+ + NADPH + But-2-enoyl-[acyl-carrier protein] → NADP + Butyryl-ACP  (cytosol)
   Genes: PCC8801_2057

25. butyryl-[acyl-carrier protein]:malonyl-[acyl-carrier-protein] (rxn05346), EC 2.3.1.41
   H+ + Malonyl-acyl-carrierprotein- + Butyryl-ACP → CO2 + 3-Oxohexanoyl-[acp] + ACP  (cytosol)
   Genes: PCC8801_3248 or PCC8801_3248

26. (3R)-3-Hydroxyhexanoyl-[acyl-carrier-protein]:NADP+ oxidoreductase (rxn05337), EC 1.1.1.100
   H+ + NADPH + 3-Oxohexanoyl-[acp] → NADP + D-3-Hydroxyhexanoyl-[acp]  (cytosol)
   Genes: PCC8801_4265

27. (3R)-3-Hydroxybutanoyl-[acyl-carrier-protein] hydro-lyase (rxn05330), EC 4.2.1.58
   D-3-Hydroxyhexanoyl-[acp] → H2O + (2E)-Hexenoyl-[acp]  (cytosol)
   Genes: PCC8801_1948

28. Hexanoyl-[acyl-carrier protein]:malonyl-CoA (rxn05326), EC 1.3.1.10
   NADH + H+ + (2E)-Hexenoyl-[acp] → NAD + Hexanoyl-ACP  (cytosol)
   Genes: PCC8801_2057

29. hexanoyl-[acyl-carrier protein]:malonyl-[acyl-carrier-protein] (rxn05350), EC 2.3.1.41
   H+ + Hexanoyl-ACP + Malonyl-acyl-carrierprotein- → CO2 + 3-oxooctanoyl-acp + ACP  (cytosol)
   Genes: PCC8801_3248 or PCC8801_3248

30. (3R)-3-Hydroxyoctanoyl-[acyl-carrier-protein]:NADP+ oxidoreductase (rxn05341), EC 1.1.1.100
   H+ + NADPH + 3-oxooctanoyl-acp → NADP + (R)-3-Hydroxyoctanoyl-[acyl-carrier protein]  (cytosol)
   Genes: PCC8801_4265

31. (3R)-3-Hydroxybutanoyl-[acyl-carrier-protein] hydro-lyase (rxn05334), EC 4.2.1.58
   (R)-3-Hydroxyoctanoyl-[acyl-carrier protein] → H2O + (2E)-Octenoyl-[acp]  (cytosol)
   Genes: PCC8801_1948

32. Octanoyl-[acyl-carrier protein]:malonyl-CoA (rxn05325), EC 1.3.1.10
   NADH + H+ + (2E)-Octenoyl-[acp] → NAD + Octanoyl-ACP  (cytosol)
   Genes: PCC8801_2057

33. 3oxoacyl-acp reductase (c18:0) (rxn07577), EC 1.1.1.100
   H+ + NADPH + 3-Oxostearoyl-[acp] → NADP + 3-Hydroxystearoyl-[acp]  (cytosol)
   Genes: PCC8801_4265

34. 3hydroxyacyl-acp dehydratase (c18:0) (rxn07578), EC 4.2.1.61
   3-Hydroxystearoyl-[acp] → H2O + (2E)-Octadecenoyl-[acp]  (cytosol)
   Genes: PCC8801_1948

35. rxn07579, EC 1.3.1.10
   NADH + H+ + (2E)-Octadecenoyl-[acp] → NAD + Stearoyl-[acyl-carrier protein]  (cytosol)
   Genes: PCC8801_2057

36. Tetradecanoyl-[acyl-carrier protein]:malonyl-CoA (rxn05351), EC 1.3.1.10
   H+ + NADPH + (2E)-Tetradecenoyl-[acp] → NADP + Myristoyl-ACP  (cytosol)
   Genes: PCC8801_2057

37. beta-ketoacyl-ACP synthase (2) (rxn08766), EC 2.3.1.41
   H+ + Acetyl-CoA + Malonyl-acyl-carrierprotein- → CO2 + CoA + Acetoacetyl-ACP  (cytosol)
   Genes: PCC8801_1805

38. Palmitate:CoA ligase (AMP-forming) (rxn00947), EC 6.2.1.3
   H+ + ATP + CoA + Palmitate → PPi + AMP + Palmitoyl-CoA  (cytosol)
   Genes: PCC8801_0332 or PCC8801_1839 or PCC8801_2136 or PCC8801_3024 or PCC8801_3027 or PCC8801_3029 or PCC8801_3031 or PCC8801_3683 or PCC8801_3685 or PCC8801_3686 or PCC8801_3687 or PCC8801_4037

Genes: PCC8801_0910, PCC8801_0548, PCC8801_1426, PCC8801_0202, PCC8801_2057, PCC8801_1948, PCC8801_4265, PCC8801_3248, PCC8801_1805, PCC8801_1804, PCC8801_0332, PCC8801_1839, PCC8801_2136, PCC8801_3024, PCC8801_3027, PCC8801_3029, PCC8801_3031, PCC8801_3683, PCC8801_3685, PCC8801_3686, PCC8801_3687, PCC8801_4037